Possible Homo sapiens genes, matched automatically to the figure's text: GSK3B, CTNNB1, APC

Caption: The Wnt signaling pathway leads to the accumulation of β-catenin in nucleus. LRP, lipoprotein receptor-related protein; GSK-3β, glycogen synthase kinase 3β; APC, adenomatous polyposis coli; P, phosphate.
Paper: Antagonism between Hedgehog and Wnt signaling pathways regulates tumorigenicity. Mei Ding, et al. Oncol Lett. 2017 Dec;14(6):6327-6333. PMC5770609, F2
Pathway figure: Wnt signaling pathway leads to the accumulation of Beta-catenin in nucleus
